Pathway figure: Iron absorption mechanisms at the enterocyte
Paper: New developments and controversies in iron metabolism and iron chelation therapy. Christina N Kontoghiorghe, et al. World J Methodol. 2016 Mar 26;6(1):1-19. PMC4804243, F2
Candidate Homo sapiens genes, from OCR of the figure and alias matching: DMRT1, SLC11A2, CHMP2B, BCR, IGKV3D-20

Caption: Iron absorption mechanisms at the enterocyte. Under normal conditions the regulatory pathway of iron absorption at the enterocyte involves the regulatory molecules DMT1, hepcidin, ferroportin and then iron transfer and uptake by transferrin in plasma. A parallel pathway of iron absorption may involve lipophilic dietary chelating molecules like maltol. Different pathway of iron uptake by the enterocyte also exists for haem iron. Adapted from ref. [22]. DMT1: Divalent metal transporter 1.
